Relations of Homo sapiens DDO in Comparative Toxicogenomics Database, through Pathway Commons
This database curates links between chemicals and genes. Its gene-to-gene pairs are inferred by rule, often only because both genes are linked to the same chemical, so the cited papers may not show a direct effect.

DDO has its expression controlled by PPARA [PMID 19710929].
DDO is affected by CGP 52608 [PMID 28238834]; aristolochic acid A [PMID 33212167]; benzo[a]pyrene [PMID 27901495]; copper(II) sulfate [PMID 19549813]; dicrotophos [PMID 28302478]; ethyl methanesulfonate [PMID 23649840]; fonofos [PMID 22847954]; formaldehyde [PMID 23649840]; isotretinoin [PMID 20436886]; methyl methanesulfonate [PMID 23649840]; nickel sulfate [PMID 22714537]; paracetamol [PMID 29067470]; parathion [PMID 22847954]; pirinixic acid [PMID 19710929]; propanal [PMID 26079696]; terbufos [PMID 22847954].
DDO is in a complex with RORA.